# (Gal)4 (GalNAc)1 (GlcNAc)3 (Neu5Ac)1
KEGG glycan G04411

Properties:
Mass: 1770.6
Composition: (Gal)4 (GalNAc)1 (GlcNAc)3 (Neu5Ac)1

Cross-references:
CCSD
GlyTouCan: G30284BK
JCGGDB: JCGG-STR010924
